# Alkyl cinnamate
KEGG compound C06357

## Properties
- Formula: C9H7O2R

## Reactions
- trans-Cinnamoyl beta-D-glucoside + Alcohol <=> Alkyl cinnamate + D-Glucose (R04411, EC 2.3.1.152)

## Comment
- Generic compound in reaction hierarchy

## Cross-references
- PubChem: 8593
- ChEBI: 17958
